Caption: Shikimate pathway hindered by Glyphosate which acts as an inhibitor of 5-enolpyruvylshikimate-3-phosphate synthase (EPSPS) and consequently prevents the synthesis of aromatic amino acids, such as phenylalanine, tyrosine, and tryptophan [19]
Paper: Glyphosate Use in Crop Systems: Risks to Health and Sustainable Alternatives. Pamela G. Aoun, et al. Toxics. 2025 Nov;13(11). PMC12709226, F1
Pathway figure: Glyphosate Use in Crop Systems: Risks to Health and Sustainable Alternatives
